BFSP2: innate immunity interactions
Curated in InnateDB. Organism: Homo sapiens.

ATF4 interacts with BFSP2 (physical association). two hybrid, PMID 25416956